AXDND1 (Homo sapiens): relations recorded in Comparative Toxicogenomics Database

AXDND1 is affected by Aflatoxin B2 alpha [PMID 30157460]; N-Nitrosopyrrolidine [PMID 32234424]; aristolochic acid A [PMID 33212167]; benzo[a]pyrene [PMID 27901495, 30157460]; calcitriol [PMID 16002434]; nickel atom [PMID 24768652]; sodium arsenite [PMID 29301061].